SNAI1: innate immunity interactions
Curated in InnateDB. Organism: Homo sapiens.

CDH1 interacts with SNAI1 (transcriptional regulation). chromatin immunoprecipitation assays, kidney cell line, PMID 16849535
CDH1 interacts with SNAI1 (transcriptional regulation; CDH1 dna). chromatin immunoprecipitation assays, kidney cell line, PMID 16849535
CDH5 interacts with SNAI1 (physical association; CDH5 dna). chromatin immunoprecipitation assay, trophoblast cell line, PMID 24106276
Phosphorylation of SNAI1 by PAK1 (phosphorylation; PAK1 as enzyme, SNAI1 as enzyme target). protein kinase assay, PMID 15833848
SNAI1 interacts with ACTN2 (physical association). two hybrid, PMID 25416956
SRF interacts with SNAI1 (physical association). chromatin immunoprecipitation assay, mesothelial cell, peritoneal dialysis fluid, PMID 25303231
SSX1 physically interacts with SNAI1 (physical interaction). anti tag coimmunoprecipitation, kidney cell line, PMID 16849535
TRIM23 interacts with SNAI1 (physical association). two hybrid, PMID 25416956